Organism: Homo sapiens
Source: DisGeNet, disease

Members (14):
- BMP4, CD68, CXCL8, FBXL19, HLA-C, IL12B, LTA, MEFV, NOD2, NOS2, NR4A2, RUNX2, TNF, TRAF3IP2

Category: Arthritis, Psoriatic